# hypothetical protein (PA3022)

Organism: Pseudomonas aeruginosa PAO1
Location: Cytoplasmic
Specific function: catalytic activity, molybdenum ion binding, pyridoxal phosphate binding